Cyclooxygenase pathway 4 (Mouse)
Organism: Mus musculus
Type: Gene Ontology causal activity model

Activities:
1. prostaglandin-D synthase activity, enabled by Ptgds [direct assay: PMID 17715133]
   occurs in: endoplasmic reticulum lumen [PMID 3117794]
   part of: cyclooxygenase pathway (primary output prostaglandin D2(1-)) [PMID 17715133]
   primary input: prostaglandin H2(1-)
   primary output: prostaglandin D2(1-)

2. prostaglandin-endoperoxide synthase activity
   arachidonate => prostaglandin H2(1-)
   occurs in: endoplasmic reticulum lumen [PMID 1339449]
   part of: cyclooxygenase pathway (primary output prostaglandin D2(1-)) [PMID 9013559]
   small-molecule activator (+): 1-methylnicotinamide [PMID 17641676]

Gene products: Ptgds